WP4864 (SBML model, repository wikipathways/SARS-CoV-2-WikiPathways)
Converted automatically from a diagram. The converter did not recognize some arrows, so a reaction below may stand for an inhibition or another kind of link.

Publication: PMID 31226023

This pathway describes the induction and modulation of the apoptosis system during human coronavirus infection. The information is based on the review of Fung and Liu [10.1146/annurev-micro-020518-115759]. Apoptosis is a highly controlled form of cell death that can be initiated by several internal (DNA damage) and external factors (T-cell death signal). There are some indications that induction of apoptosis in immune cells contribute to the suppression of the host immune system in some human coronavirus infections [10.1128/JVI.00269-12]. SARS-CoV induces caspase-dependent apoptosis by interfering with prosurvival BCL proteins (BCL2, BCL2L1, MCL1) and AKT1 and uses the apoptosis induced cell deconstruction it for replication, although it seems not to be depending on this mechanism for replication [10.1016/j.virusres.2014.09.016].
[STIMULATION:id4d5fb94c] Invalid interaction type. [STIMULATION:id9d6e5912] Invalid interaction type. [STIMULATION:id67844ae8] Invalid interaction type. [STIMULATION:id6ca195ae] Invalid interaction type. [STIMULATION:idad374e81] Invalid interaction type. [STIMULATION:idb0a41cb7] Invalid interaction type. [STIMULATION:id3bbd5b9] Invalid interaction type. [STIMULATION:id332625ef] Invalid interaction type. [STIMULATION:id26c91cfd] Invalid interaction type. [STIMULATION:id42dbcb94] Invalid interaction type. [STIMULATION:c78a8] Invalid interaction type. [STIMULATION:id54c6a1c1] Invalid interaction type. [STIMULATION:idb82c8f11] Invalid interaction type. [STIMULATION:id44e385eb] Invalid interaction type. [STIMULATION:id9d25fe73] Invalid interaction type. [STIMULATION:id23a5b04e] Invalid interaction type. [-:-] Miriam data (PUBMED: 9727492) for id5ea6cbdd already exists. Ignoring... [ReducedPhysicalStimulationReaction:id6ca195ae] Reaction should contain only one reactant and one product. [Complex:bb5aa] Empty element is invalid

Compartments: comp_0 (size 1); mitochondria (size 1); default (size 1)

Species
- OC43 infection [default]: symbol species_0; initial 0
- APAF1 [default]: symbol species_1; initial 0; Ensembl ENSG00000120868
- BAD [default]: symbol species_2; initial 0; Ensembl ENSG00000002330
- E [default]: symbol species_3; initial 0; UniProt P59637 E
- Apoptosome [default]: symbol species_4; initial 0
- TNF [default]: symbol species_5; initial 0; Ensembl ENSG00000232810
- FADD [default]: symbol species_6; initial 0; Ensembl ENSG00000168040
- BCL2L1 [default]: symbol species_7; initial 0; Ensembl ENSG00000171552
- MCL1 [default]: symbol species_8; initial 0; Ensembl ENSG00000143384
- 9b [default]: symbol species_9; initial 0; UniProt P59636
- S [default]: symbol species_10; initial 0; UniProt P59594 S
- Apoptosis [default]: symbol species_11; initial 0
- MAPK12 [default]: symbol species_12; initial 0; Ensembl ENSG00000188130
- CASP7 [default]: symbol species_13; initial 0; Ensembl ENSG00000165806
- BCL2L11 [default]: symbol species_14; initial 0; Ensembl ENSG00000153094. BIM
- dcc55 [default]: symbol species_15; initial 0
- M [default]: symbol species_16; initial 0; UniProt P59596 M
- 8a [default]: symbol species_17; initial 0; UniProt Q7TFA0
- BAX [mitochondria]: symbol species_18; initial 0; Ensembl ENSG00000087088
- bbd5b [default]: symbol species_19; initial 0
- E [default]: symbol species_20; initial 0; UniProt P59637 E
- f5b62 [default]: symbol species_21; initial 0
- FASLG [default]: symbol species_22; initial 0; Ensembl ENSG00000117560
- BBC3 [default]: symbol species_23; initial 0; Ensembl ENSG00000105327. PUMA
- N [default]: symbol species_24; initial 0; UniProt P59595 N
- AKT1 [default]: symbol species_25; initial 0; GeneID 207
- tBID [default]: symbol species_26; initial 0; UniProt PRO_0000223233. BH3-interacting domain death agonist, truncated, p15
- OC43
infection [default]: symbol species_27; initial 0
- a042f [default]: symbol species_28; initial 0
- CASP8 [default]: symbol species_29; initial 0; Ensembl ENSG00000064012
- BID [default]: symbol species_30; initial 0; Ensembl ENSG00000015475
- Cytochrome C [default]: symbol species_31; initial 0; CHEBI:18070
- 3b [default]: symbol species_32; initial 0; UniProt P59633
- b7dd0 [default]: symbol species_33; initial 0
- MAPK14 [default]: symbol species_34; initial 0; Ensembl ENSG00000112062
- CASP9 [default]: symbol species_35; initial 0; Ensembl ENSG00000132906
- MAPK11 [default]: symbol species_36; initial 0; Ensembl ENSG00000185386
- 6 [default]: symbol species_37; initial 0; UniProt P59634
- CASP3 [default]: symbol species_38; initial 0; Ensembl ENSG00000164305
- 7a [default]: symbol species_39; initial 0; UniProt P59635
- d5ccc [default]: symbol species_40; initial 0
- BCL2 [default]: symbol species_41; initial 0; Ensembl ENSG00000171791
- 3a [default]: symbol species_42; initial 0; UniProt P59632
- e188e [default]: symbol species_43; initial 0
- MAPK13 [default]: symbol species_44; initial 0; Ensembl ENSG00000156711

Reactions
1. id9d6e5912: OC43 infection [default] => BAX [mitochondria]
2. id332625ef: Apoptosome [default] => bbd5b [default]
3. id4d5fb94c: tBID [default] => BAX [mitochondria]
4. id3bbd5b9: 3a [default] => e188e [default]
5. idb82c8f11: CASP9 [default] => Apoptosome [default]
6. idb0a41cb7: bbd5b [default] => Apoptosis [default]
7. id5ea6cbdd (biochemical reaction): BID [default] => tBID [default]
   catalyst: CASP8 [default]
   PMID 9727492
8. idad374e81: f5b62 [default] => Apoptosis [default]
9. id6ca195ae: b7dd0 [default] => BAX [mitochondria]
   complete inhibitor: d5ccc [default]
10. id54c6a1c1: FADD [default] => CASP8 [default]
11. a8baf: d5ccc [default] => BAX [mitochondria]
12. idda923b3f: dcc55 [default] => d5ccc [default]
13. id812e8e5d: M [default] => AKT1 [default]
14. id44e385eb: e188e [default] => Cytochrome C [default]
15. id9d25fe73: Cytochrome C [default] => Apoptosome [default]
16. id67844ae8: OC43
infection [default] => bbd5b [default]
17. ide4442266: AKT1 [default] => Apoptosis [default]
18. id26c91cfd: a042f [default] => FADD [default]
19. id42dbcb94: CASP8 [default] => bbd5b [default]
20. id23a5b04e: APAF1 [default] => Apoptosome [default]
21. c78a8: OC43
infection [default] => CASP9 [default]